Pathway: selenocysteinyl-tRNA(Sec) biosynthesis
Organism: Treponema pallidum (strain DSM 117211 / Nichols)

Class: Aminoacyl-tRNA biosynthesis

Sub-pathway: L-seryl-tRNA(Sec) from L-serine and tRNA(Sec)
Step 1 of 1: Serine--tRNA ligase, gene serS (TP_0647), UniProt O83653, EC 6.1.1.11
  tRNA(Ser) + L-serine + ATP = L-seryl-tRNA(Ser) + AMP + diphosphate + H(+) [RHEA:12292]
  tRNA(Sec) + L-serine + ATP = L-seryl-tRNA(Sec) + AMP + diphosphate + H(+) [RHEA:42580]
  Location: Cytoplasm
  Function: Catalyzes the attachment of serine to tRNA(Ser). Is also able to aminoacylate tRNA(Sec) with serine, to form the misacylated tRNA L-seryl-tRNA(Sec), which will be further converted into selenocysteinyl-tRNA(Sec).
  Evidence for the pathway: by sequence model
